Ortholog: integrin beta 5
KEGG ortholog K06588
Symbol: ITGB5

## Pathways
  Phagosome (map04145)
  Efferocytosis (map04148)
  PI3K-Akt signaling pathway (map04151)
  Focal adhesion (map04510)
  ECM-receptor interaction (map04512)
  Integrin signaling (map04518)
  Regulation of actin cytoskeleton (map04810)
  Cytoskeleton in muscle cells (map04820)
  Human papillomavirus infection (map05165)
  Proteoglycans in cancer (map05205)
  Hypertrophic cardiomyopathy (map05410)
  Arrhythmogenic right ventricular cardiomyopathy (map05412)
  Dilated cardiomyopathy (map05414)

## Functional classification
  KEGG Orthology (KO) > Brite Hierarchies > Protein families: genetic information processing > Membrane trafficking
  KEGG Orthology (KO) > Brite Hierarchies > Protein families: signaling and cellular processes > Cell adhesion molecules
  Membrane trafficking > Endocytosis > Phagocytosis > Integrins (complement receptors)
  Cell adhesion molecules > Integrins > Integrin beta subunits

## Genes in model organisms
  Homo sapiens (human): ITGB5
  Mus musculus (house mouse): Itgb5
  Rattus norvegicus (rat): Itgb5
  Danio rerio (zebrafish): itgb5

## Cross-references
  TC: 9.B.87.1

## References
  Ramaswamy H and Hemler ME. Cloning, primary structure and properties of a novel human integrin beta subunit. EMBO J 9:1561-8 (1990) PMID:2328726
  Lyle C and McCormick F. Integrin alphavbeta5 is a primary receptor for adenovirus in CAR-negative cells. Virol J 7:148 (2010) doi:10.1186/1743-422X-7-148
